A biochemical reaction

## Equation
Chitobiose + Orthophosphate <=> N-Acetyl-D-glucosamine + N-Acetyl-alpha-D-glucosamine 1-phosphate

## Compounds
  Orthophosphate (C00009, H3PO4)
  N-Acetyl-D-glucosamine (C00140, C8H15NO6)
  Chitobiose (C01674, C16H28N2O11)
  N-Acetyl-alpha-D-glucosamine 1-phosphate (C04501, C8H16NO9P)

## Substrate-product pairs
  N-Acetyl-D-glucosamine / Chitobiose (RC00049)

## Pathways
  Amino sugar and nucleotide sugar metabolism (map00520)
  Metabolic pathways (map01100)

The reaction described above: N,N'-diacetylchitobiose:phosphate N-acetyl-D-glucosaminyltransferase
KEGG reaction R09942

## Enzymes
  N,N'-diacetylchitobiose phosphorylase (EC 2.4.1.280)

## Orthologs
  N,N'-diacetylchitobiose phosphorylase (chbP, K18675)

## Cross-references
  RHEA: 32530
